Candidate Homo sapiens genes, from OCR of the figure and alias matching: AMACR, FASN, STAR, CYP11A1, HSD3B2, AKR1C2, SRD5A1, CYP17A1, UGT2B17, HSD17B3, AKR1C3, HSD17B2, HSD17B4, UGT2B15, AKR1C1

Caption: Schematic overview of the steroidogenic pathway. AMACR, α-methylacyl-CoA racemase; FASN, fatty acid synthase; SREB, G protein-coupled receptor; StAR, steroidogenic acute regulatory protein; CYP, cytochrome P450; CYB5, cytochrome b5; HSD, hydroxysteroid dehydrogenase; AKR, aldo-keto reductase; SRD, 5α-reductase; UGT, UDP glucuronosyltransferase; green boxes, adrenal androgens; blue box, testicular androgen; yellow box, tissue androgen.
Paper: Steroidogenic Enzymes and Stem Cell Markers Are Upregulated during Androgen Deprivation in Prostate Cancer. Minja J Pfeiffer, et al. Mol Med. 2011 Jul-Aug;17(7-8):657-664. PMC3146625, F1
Pathway figure: Schematic overview of the steroidogenic pathway
